A glycan

[Properties]
* Mass: 1343.1
* Composition: (Glc)4 (GlcA)2 (Man)2

Name of this glycan: (Glc)4 (GlcA)2 (Man)2
KEGG glycan G05811

[Cross-references]
* CCSD
* GlyTouCan: G98639HK
* JCGGDB: JCGG-STR011937
